Pathway figure: Part of the nitric oxide signaling pathway
Paper: Metabolomics Strategy Using High Resolution Mass Spectrometry Reveals Novel Biomarkers and Pain-Relief Effect of Traditional Chinese Medicine Prescription Wu-Zhu-Yu Decoction Acting on Headache Modelling Rats. Ran Liu, et al. Molecules. 2017 Dec;22(12):2110. PMC6149820, F5
Possible Homo sapiens genes, matched automatically to the figure's text: NOS2, NOS1, NOS3, ADH5
